Compound: 17beta-Hydroxyestr-5(10)-en-3-one acetate
KEGG compound C15282
Also called: 19-Norandrost-5(10)-en-17beta-acetoxy-3-one

Properties:
Formula: C20H28O3
Exact mass: 316.2038
Mol weight: 316.4345

Cross-references:
PubChem: 17396279
ChEBI: 79784
NIKKAJI: J2.793.218E
